ZNF490 (zinc finger protein 490)
Signalling relations curated in SPIKE. Organism: Homo sapiens.

- Interacts with: DTNBP1 (Y2H) [PMID 17043677, 17145710]